Relations of Homo sapiens PRKD2 in PhosphoSitePlus, through Pathway Commons

PRKD2 controls phosphorylation of ARFIP1 [PMID 23695357]; CIB1 [PMID 23503467]; CTTN [PMID 19038333, 20363754, 21851590, 22496350, 24275569, 24719451 and 4 more]; HDAC5 [PMID 11081517, 15728188, 16584705, 18184930, 18332134, 18509061 and 17 more]; HDAC7 [PMID 15623513, 16980613, 17962809, 20068231, 21406692, 21722762 and 12 more]; IFNAR1 [PMID 15337770, 16551269, 19948722, 21666722, 21695243, 21865166 and 2 more]; ITGB4 [PMID 22357621, 26580203]; MARK2 [PMID 19011111, 23312004, 24670416, 24719451, 27251275, 32645325]; MFF [PMID 23749302, 24719451, 27251275, 30631047, 34010649, 36481655]; PAK4 [PMID 17192257, 20686112, 22617229, 23841590, 23911959, 25159151 and 3 more]; PI4KB [PMID 11277933, 16100512, 16606619, 16912074, 18669648, 19648646 and 18 more]; PKD2 [PMID 20881056, 23390129]; RIN1 [PMID 20736484, 21209314, 27137893]; SET [PMID 23251465, 30917007]; SSH1 [PMID 15159416, 19329994, 19567672, 20164059, 20686112, 20815410 and 17 more]; VASP [PMID 7925440, 8182057, 9685341, 10922374, 11090544, 11748216 and 77 more].
PRKD2 has its phosphorylation controlled by CSNK1D [PMID 17962809]; CSNK1E [PMID 17962809]; PRKCA [PMID 11062248, 12058027, 16928771, 17192257, 17962809, 18669648 and 25 more]; PRKCE [PMID 11062248, 12058027, 16928771, 17192257, 17962809, 18669648 and 25 more]; PRKCH [PMID 11062248, 12058027, 16928771, 17192257, 17962809, 18669648 and 25 more]; SRC [PMID 28842658].
PRKD2 has its state changed by CSNK1D [PMID 17962809]; CSNK1E [PMID 17962809].